Protein: Cdkn1a (cyclin-dependent kinase inhibitor 1A)
Species: Rattus norvegicus
Database: PhosphoSitePlus regulatory sites
Protein type: Cell cycle regulation; Inhibitor
UniProt: Q64315

Modified sites with a known effect (2):
- T145 phosphorylation: QGRKRRQtSLTDFYH | process: cell cycle regulation; carcinogenesis, induced | PMID 34569407
- S146 phosphorylation: GRKRRQTsLTDFYHS | process: cell cycle regulation; carcinogenesis, induced | PMID 34569407
